a [2-Cys peroxiredoxin] with hydroxylated L-cysteine (cpd48446) in ModelSEED biochemistry

formula C10H15N4O5R4S2, charge 1; SMILES *[NH2+][C@@H](CSO)C(=O)N[C@@H](*)C(=O)N[C@@H](*)C(=O)N[C@@H](CS)C(*)=O

MetaCyc 2Cys-Peroxiredoxins-With-HydroxyCys

Formed in:
- Alkyl-Hydro-Peroxides + a [2-Cys peroxiredoxin] with reduced L-cysteine residues <=> Alcohols + a [2-Cys peroxiredoxin] with hydroxylated L-cysteine (rxn57067)
- H2O2 + a [2-Cys peroxiredoxin] with reduced L-cysteine residues <=> H2O + a [2-Cys peroxiredoxin] with hydroxylated L-cysteine (rxn58889)
Consumed in:
- a [2-Cys peroxiredoxin] with hydroxylated L-cysteine <=> H2O + a [2-Cys peroxiredoxin] with a disulfide bond (rxn58433)